# Cristae formation

Organism: Mus musculus
Source: MitoCarta3.0 (Rath et al. 2021, PMID:33174596)

Members (4):
- Atp5me (ATP synthase membrane subunit e): (inner membrane)
- Atp5mg (ATP synthase membrane subunit g): (inner membrane)
- Atp5mk (ATP synthase membrane subunit k): (inner membrane)
- Opa1 (OPA1, mitochondrial dynamin like GTPase): (inner membrane)

Further genes annotated to more specific terms (7):
Apoo, Apool, Chchd3, Chchd6, Immt, Micos10, Micos13

Parent terms: is a Mitochondrial dynamics and surveillance
Child terms with annotated genes: MICOS complex (7)
